Glasdegib maleate (JAN)
KEGG drug D11107
Also called: Daurismo (TN)

Properties
- Formula: C21H22N6O. C4H4O4
- Exact mass: 490.1965
- Mol weight: 490.51

Efficacy
- Antineoplastic, Smoothened receptor antagonist

Diseases
- Acute myeloid leukemia

Targets
- SMO

Pathways of the targets
- Hedgehog signaling pathway (hsa04340)
- Pathways in cancer (hsa05200)

Class
- Antineoplastic
- DG01566  Hedgehog signaling inhibitor

Classification
- Anatomical Therapeutic Chemical (ATC) classification > L ANTINEOPLASTIC AND IMMUNOMODULATING AGENTS > L01 ANTINEOPLASTIC AGENTS > L01X OTHER ANTINEOPLASTIC AGENTS > L01XJ Hedgehog pathway inhibitors > L01XJ03 Glasdegib
- USP drug classification > Antineoplastics > Molecular Target Inhibitors > Hedgehog Pathway Inhibitors > Glasdegib
- Drug groups > Antineoplastic > DG01566  Hedgehog signaling inhibitor > DG02912  Glasdegib
- Target-based classification of drugs > G Protein-coupled receptors > Frizzled / Smoothened family > Smoothened > SMO
- New drug approvals in the USA [br08319.html] > New molecular entities and new therapeutic biological products
- New drug approvals in Europe [br08329.html] > European public assessment reports (EPAR) authorised medicine
- New drug approvals in the USA, Europe and Japan [br08328.html] > Approval dates by FDA, EMA and PMDA

Comment
- ATC code: L01XJ03
- Chemical structure group: DG02912
- Product (DG02912): D11107<US>

Cross-references
- PubChem: 376219031
